Organism: Rhodobacter capsulatus (Rhodopseudomonas capsulata)

Member: GTP 3',8-cyclase, gene moaA, UniProt Q9X5W3, EC 4.1.99.22
  GTP + AH2 + S-adenosyl-L-methionine = (8S)-3',8-cyclo-7,8-dihydroguanosine 5'-triphosphate + 5'-deoxyadenosine + L-methionine + A + H(+) [RHEA:49576]
  Cofactors: [4Fe-4S] cluster
  Function: Catalyzes the cyclization of GTP to (8S)-3',8-cyclo-7,8-dihydroguanosine 5'-triphosphate.
  Evidence for the pathway: by sequence model
Member: Cyclic pyranopterin monophosphate synthase, gene moaC, UniProt Q9X5W6, EC 4.6.1.17
  (8S)-3',8-cyclo-7,8-dihydroguanosine 5'-triphosphate = cyclic pyranopterin phosphate + diphosphate [RHEA:49580]
  Function: Catalyzes the conversion of (8S)-3',8-cyclo-7,8-dihydroguanosine 5'-triphosphate to cyclic pyranopterin monophosphate (cPMP).
  Evidence for the pathway: by similarity

Pathway: molybdopterin biosynthesis (cofactor biosynthesis) in Rhodobacter capsulatus (Rhodopseudomonas capsulata).
